Betaine biosynthesis via choline pathway in Yersinia pestis bv. Antiqua (strain Nepal516)

Class: Amine and polyamine biosynthesis

Regulator: HTH-type transcriptional regulator BetI, gene betI (YPN_2834), UniProt Q1CFR9
  Function: Repressor involved in the biosynthesis of the osmoprotectant glycine betaine. It represses transcription of the choline transporter BetT and the genes of BetAB involved in the synthesis of glycine betaine (By similarity).

Sub-pathway: betaine aldehyde from choline (cytochrome c reductase route)
Step 1 of 1: Oxygen-dependent choline dehydrogenase, gene betA (YPN_2836), UniProt Q1CFR7, EC 1.1.99.1, 1.2.1.8
  choline + A = betaine aldehyde + AH2 [RHEA:17433]
  betaine aldehyde + NAD(+) + H2O = glycine betaine + NADH + 2 H(+) [RHEA:15305]
  Cofactors: FAD
  Evidence for the pathway: by sequence model

Sub-pathway: betaine from betaine aldehyde
Step 1 of 1: Betaine aldehyde dehydrogenase, gene betB (YPN_2835), UniProt Q1CFR8, EC 1.2.1.8
  betaine aldehyde + NAD(+) + H2O => glycine betaine + NADH + 2 H(+) [RHEA:15305]
  Cofactors: K(+)
  Evidence for the pathway: by sequence model
